Calcitriol
KEGG compound C01673
Also called: 1alpha,25-Dihydroxyvitamin D3; (1S,3R,5Z,7E)-9,10-Seco-5,7,10(19)-cholestatriene-1,3,25-triol

[Properties]
  Formula: C27H44O3
  Exact mass: 416.3290
  Mol weight: 416.64

[Reactions]
  Calcidiol + 2 Reduced adrenal ferredoxin + 2 H+ + Oxygen <=> Calcitriol + Oxidized adrenal ferredoxin + H2O (R03610, EC 1.14.15.18)
  Calcitriol + 2 Reduced adrenal ferredoxin + 2 H+ + Oxygen <=> Calcitetrol + 2 Oxidized adrenal ferredoxin + H2O (R09515, EC 1.14.15.16)
  Calcidiol + Oxygen + 2 Reduced ferredoxin + 2 H+ <=> Calcitriol + 2 Oxidized ferredoxin + H2O (R11459, EC 1.14.15.22)

[Pathways]
  Steroid biosynthesis (map00100)
  Metabolic pathways (map01100)
  Parathyroid hormone synthesis, secretion and action (map04928)
  Endocrine and other factor-regulated calcium reabsorption (map04961)
  Mineral absorption (map04978)
  Tuberculosis (map05152)

[Modules]
  Cholecalciferol biosynthesis (M00103)

[Networks]
  Cholesterol biosynthesis (nt06034)

[Classification]
  Compounds with biological roles > Hormones and transmitters > Steroid hormones > Others
  Lipids > ST  Sterol lipids > ST03 Secosteroids > ST0302 Vitamin D3 and derivatives
  Prodrugs [br08324.html]

[Comment]
  Same as: D00129

[Cross-references]
  CAS: 32222-06-3
  PubChem: 4817
  ChEBI: 17823
  LIPIDMAPS: LMST03020258
  PDB-CCD: VDX[PDBj]
  J-GLOBAL: J17.427K
